# (Glc)3 (*)1
KEGG glycan G10589

Properties:
Mass: 486.4 (*)
Composition: (Glc)3 (*)1

Comment:
Same as: C06400

Cross-references:
GlyTouCan: G53556XQ
